MNXR146477: reaction in the MetaNetX namespace

Reaction: CMP (MNXM1103302) + a ganglioside GQ1c (d18:1(4E)) (MNXM9260) = CMP-N-acetylneuraminate (MNXM728327) + a ganglioside GT1c (d18:1(4E)) (MNXM9302)
Not balanced or not checked.
EC numbers: 2.4.99.-

The same reaction in each source database:
- KEGG R05954: CMP-N-acetylneuraminate + GT1c <=> CMP + GQ1c
